MNXR131366: reaction in the MetaNetX namespace

Reaction: 2-hydroxy-2-methylpropanoate (MNXM35170) [side 1] = 2-hydroxy-2-methylpropanoate (MNXM35170) [side 2]
Mass and charge balanced. Transport between compartments.
Compounds:
- 2-hydroxy-2-methylpropanoate (MNXM35170; chebi:19641), C4H7O3, charge -1, SMILES CC(C)(O)C(=O)[O-]

The same reaction in each source database:
- SABIO-RK 12482: 2-Hydroxy-2-methylpropionate [inside] <=> 2-Hydroxy-2-methylpropionate [outside]
